Pathway figure: Differentially expressed genes in the NAD+ biosynthetic pathways in AT
Paper: The effect of obesity and aging on NAD+/Sirtuin metabolism transcription and DNA methylation in subcutaneous adipose tissue of monozygotic twin pairs discordant for BMI. Helena A. K. Lapatto, et al. Int J Obes (Lond). 2026 Jan 5;50(4). PMC13056538, F2
Candidate Homo sapiens genes, from OCR of the figure and alias matching: NAPRT, NMNAT2, NMNAT3, NMNAT1, NAMPT, NADSYN1, NADK

Caption: The leaner versus heavier co-twin comparison (i.e., obesity) is shown on the left, while the younger versus older twin comparison (i.e., aging) is shown on the right. Red color illustrates upregulation in gene expression, while blue color illustrates downregulation in gene expression. Dark red or blue colors indicate differentially expressed genes (FDR < 0.05)
